Amide type local anesthetic
KEGG drug group DG01673

[Class]
  Neuropsychiatric agent
  DG02030  Anesthetics
  DG01675  Local anesthetic

[Members]
  Bupivacaine
  D07552  Bupivacaine (USAN/INN)  <US>
  D01450  Bupivacaine hydrochloride (USP); Bupivacaine hydrochloride hydrate (JP18)  <JP/US>
  Lidocaine
  D00358  Lidocaine (JP18/USP/INN)  <JP/US>
  D02086  Lidocaine hydrochloride (JAN/USP)  <JP/US>
  D08127  Lidocaine hydrochloride monohydrate  <JP/US>
  Mepivacaine
  D08181  Mepivacaine (INN)
  D00738  Mepivacaine hydrochloride (JP18/USP)  <JP/US>
  Prilocaine
  D00553  Prilocaine (USP/INN); Propitocaine (JAN)
  D01243  Prilocaine hydrochloride (USP); Propitocaine hydrochloride (JAN)  <US>
  D07284  Butanilicaine (INN)
  Dibucaine
  D00733  Dibucaine (USP); Cinchocaine (INN)
  D02220  Dibucaine hydrochloride (JP18/USP)
  Etidocaine
  D04095  Etidocaine (USAN/INN)
  D00737  Etidocaine hydrochloride
  Articaine
  D07468  Articaine (INN)
  D02991  Articaine hydrochloride (JAN/USP)
  Ropivacaine
  D08490  Ropivacaine (INN)
  D04048  Ropivacaine hydrochloride (USP); Ropivacaine hydrochloride hydrate (JAN)  <JP/US>
  Levobupivacaine
  D08116  Levobupivacaine (INN)
  D01287  Levobupivacaine hydrochloride (JAN/USAN)  <JP>
  Oxetacaine
  D01152  Oxethazaine (JP18/USAN); Oxetacaine (INN)  <JP>
  D08311  Oxetacaine hydrochloride
  Trimecaine
  D08640  Trimecaine (INN)
  D08641  Trimecaine hydrochloride
  D01878  Tolycaine hydrochloride (JAN)
  D03719  Dexivacaine (USAN/INN)
  D05665  Pyrrocaine (USAN/INN)
  D05743  Rodocaine (USAN)
